ENTR1-GIT1-PTPN13 complex
Homo sapiens, CORUM

Synonyms: GIT1-PTPN13-SDCCAG3 complex
Functions: cytokinesis
Cell line: colon cancer cells
Purification: pull down
Reference: PMID 23108400

Subunits (3):
- PTPN13 (protein tyrosine phosphatase non-receptor type 13): Tyrosine-protein phosphatase non-receptor type 13
- ENTR1 (endosome associated trafficking regulator 1): Endosome-associated-trafficking regulator 1
- GIT1 (GIT ArfGAP 1): ARF GTPase-activating protein GIT1
